TNF Family Members
Homo sapiens, ImmPort immune gene lists

Genes (12):
TNFRSF11B, TNFSF10, TNFSF11, TNFSF12, TNFSF13, TNFSF13B, TNFSF14, TNFSF15, TNFSF18, TNFSF4, TNFSF8, TNFSF9
